A biochemical reaction

Equation:
Hydroxymethylphosphonate + Oxygen <=> Formate + Orthophosphate

Compounds:
- Oxygen (C00007, O2)
- Orthophosphate (C00009, H3PO4)
- Formate (C00058, CH2O2)
- Hydroxymethylphosphonate (C06455, CH5O4P)

Substrate-product pairs:
- Formate / Hydroxymethylphosphonate (RC03544)

Pathways:
- Phosphonate and phosphinate metabolism (map00440)

This reaction is (hydroxymethyl)phosphonate:oxygen 1-oxidoreductase (formate-forming).
KEGG reaction R12451

Enzymes:
- (hydroxymethyl)phosphonate dioxygenase (EC 1.13.11.89)

Orthologs:
- (hydroxymethyl)phosphonate/2-amino-1-hydroxyethylphosphonate dioxygenase (phnZ1, K05915)

Cross-references:
- RHEA: 60003
